Reaction: 1,3,5-trihydroxybenzene (MNXM1769) + NADPH (MNXM738702) = dihydrophloroglucinol (MNXM3013) + NADP(+) (MNXM5)
Mass and charge balanced.

The same reaction in each source database:
- KEGG: Dihydrophloroglucinol + NADP+ <=> Phloroglucinol + NADPH + H+
- MetaCyc: dihydrophloroglucinol + NADP+ <=> H+ + phloroglucinol + NADPH
- Rhea: dihydrophloroglucinol + NADP(+) = 1,3,5-trihydroxybenzene + NADPH
- ModelSEED: NADP + Dihydrophloroglucinol = NADPH + Phloroglucinol

Names: dihydrophloroglucinol:NADP+ oxidoreductase; R05308; phloroglucinol reductase
EC numbers: 1.3.1.57 (phloroglucinol reductase)
Source identifiers: KEGG R05308, MetaCyc R5-RXN, Rhea 10080, ModelSEED rxn03619
MetaNetX MNXR139355
